Mitochondrial BOLA1-GLRX5 iron-sulfur cluster assembly complex
Type: complex
Organism: Homo sapiens
Identifier: SIGNOR-C637
Members: GLRX5, BOLA1

Curated causal relations that act on it:
- BOLA1 (BolA-like protein 1) is a component of Mitochondrial BOLA1-GLRX5 iron-sulfur cluster assembly complex (complex).
  Evidence (PMID 27532772): Here, we characterize the BOLA family proteins Bol1 and Bol3 as specific mitochondrial ISC assembly factors that facilitate [4Fe-4S] cluster insertion into a subset of mitochondrial proteins such as lipoate synthase and succinate dehydrogenase. Bol1-Bol3 perform largely overlapping functions, yet cannot replace the ISC protein Nfu1 that also participates in this phase of Fe/S protein biogenesis. Bol1 and Bol3 form dimeric complexes with both monothiol glutaredoxin Grx5 and Nfu1. Complex formation differentially influences the stability of the Grx5-Bol-shared Fe/S clusters.
- GLRX5 (Glutaredoxin-related protein 5, mitochondrial) is a component of Mitochondrial BOLA1-GLRX5 iron-sulfur cluster assembly complex (complex).
  Evidence (PMID 27532772): Here, we characterize the BOLA family proteins Bol1 and Bol3 as specific mitochondrial ISC assembly factors that facilitate [4Fe-4S] cluster insertion into a subset of mitochondrial proteins such as lipoate synthase and succinate dehydrogenase. Bol1-Bol3 perform largely overlapping functions, yet cannot replace the ISC protein Nfu1 that also participates in this phase of Fe/S protein biogenesis. Bol1 and Bol3 form dimeric complexes with both monothiol glutaredoxin Grx5 and Nfu1. Complex formation differentially influences the stability of the Grx5-Bol-shared Fe/S clusters.